Curated chemical-gene interactions, Comparative Toxicogenomics Database (part 5 of 6)
Organism: Mus musculus

- [the compound co-treated with Tretinoin] results in increased expression of FSBP mRNA (PMID 30951980)
- [the compound co-treated with Tretinoin] results in decreased expression of FST mRNA (PMID 30951980)
- [the compound co-treated with Tretinoin] results in decreased expression of FTHL17B mRNA (PMID 30951980)
- [the compound co-treated with LIF protein] results in increased expression of FTHL17-PS1 mRNA (PMID 30951980)
- [the compound co-treated with Tretinoin] results in decreased expression of G6PC3 mRNA (PMID 30951980)
- [the compound co-treated with Tretinoin] results in decreased expression of GATA2 mRNA (PMID 30951980)
- [the compound co-treated with LIF protein] results in decreased expression of GATA3 mRNA (PMID 30951980)
- [the compound co-treated with Tretinoin] results in increased expression of GBP5 mRNA (PMID 30951980)
- [the compound co-treated with Tretinoin] results in decreased expression of GCNT2 mRNA (PMID 30951980)
- [the compound co-treated with LIF protein] results in decreased expression of GDF1 mRNA (PMID 30951980)
- [the compound co-treated with Tretinoin] results in increased expression of GDF1 mRNA (PMID 30951980)
- [the compound co-treated with Tretinoin] results in decreased expression of GGTA1 mRNA (PMID 30951980)
- [the compound co-treated with Tretinoin] results in decreased expression of GHR mRNA (PMID 30951980)
- [the compound co-treated with Tretinoin] results in decreased expression of GLMP mRNA (PMID 30951980)
- [the compound co-treated with Tretinoin] results in decreased expression of GPRC5A mRNA (PMID 30951980)
- [the compound co-treated with Tretinoin] results in decreased expression of GPX1 mRNA (PMID 30951980)
- [the compound co-treated with Tretinoin] results in decreased expression of GRIK4 mRNA (PMID 30951980)
- [the compound co-treated with Tretinoin] results in decreased expression of GSTM2 mRNA (PMID 30951980)
- [the compound co-treated with Tretinoin] results in decreased expression of GXYLT2 mRNA (PMID 30951980)
- [the compound co-treated with LIF protein] affects the expression of H2AC13 mRNA (PMID 30951980)
- [the compound co-treated with Tretinoin] results in increased expression of H2AC13 mRNA (PMID 30951980)
- [the compound co-treated with LIF protein] results in increased expression of H2AC18 mRNA (PMID 30951980)
- [the compound co-treated with Tretinoin] affects the expression of H2AC24 mRNA (PMID 30951980)
- [the compound co-treated with LIF protein] results in decreased expression of H2-Q9 mRNA (PMID 30951980)
- [the compound co-treated with Tretinoin] results in decreased expression of HBEGF mRNA (PMID 30951980)
- [the compound co-treated with Tretinoin] results in decreased expression of HCN3 mRNA (PMID 30951980)
- [the compound co-treated with Tretinoin] results in decreased expression of HIC1 mRNA (PMID 30951980)
- [the compound co-treated with LIF protein] results in decreased expression of HIST1H2AF mRNA (PMID 30951980)
- [the compound co-treated with LIF protein] results in decreased expression of HIST2H2AA2 mRNA (PMID 30951980)
- [the compound co-treated with Tretinoin] results in decreased expression of HIST2H2AA2 mRNA (PMID 30951980)
- [the compound co-treated with Tretinoin] results in decreased expression of HMCN1 mRNA (PMID 30951980)
- [the compound co-treated with Tretinoin] results in decreased expression of HOXB5OS mRNA (PMID 30951980)
- [the compound co-treated with Tretinoin] results in increased expression of HSPA1A mRNA (PMID 30951980)
- [the compound co-treated with Tretinoin] results in decreased expression of HSPB1 mRNA (PMID 30951980)
- [the compound co-treated with LIF protein] results in decreased expression of HSPG2 mRNA (PMID 30951980)
- [the compound co-treated with Tretinoin] results in decreased expression of HSPG2 mRNA (PMID 30951980)
- [the compound co-treated with Tretinoin] results in decreased expression of HTRA1 mRNA (PMID 30951980)
- [the compound co-treated with Tretinoin] results in decreased expression of IFITM1 mRNA (PMID 30951980)
- [the compound co-treated with Tretinoin] results in decreased expression of IFT70A2 mRNA (PMID 30951980)
- [the compound co-treated with Tretinoin] results in decreased expression of IGF1 mRNA (PMID 30951980)
- [Metronidazole co-treated with Ampicillin co-treated with Neomycin] inhibits the reaction [the compound results in increased expression of IL18 protein] (PMID 38908815)
- [the compound co-treated with Tretinoin] results in increased expression of IL21R mRNA (PMID 30951980)
- [the compound co-treated with Tretinoin] results in decreased expression of IL33 mRNA (PMID 30951980)
- [the compound co-treated with Tretinoin] results in decreased expression of INHBA mRNA (PMID 30951980)
- 2-chloro-5-nitrobenzanilide inhibits the reaction [[the compound co-treated with 1-Methyl-3-isobutylxanthine co-treated with INS protein] results in increased expression of LPL mRNA] (PMID 27273607)
- 2-chloro-5-nitrobenzanilide inhibits the reaction [[the compound co-treated with 1-Methyl-3-isobutylxanthine co-treated with INS protein] results in increased expression of LPL protein] (PMID 27273607)
- [the compound co-treated with 1-Methyl-3-isobutylxanthine co-treated with INS protein] results in increased expression of LPL mRNA (PMID 27273607)
- [the compound co-treated with 1-Methyl-3-isobutylxanthine co-treated with INS protein] results in increased expression of LPL protein (PMID 27273607)
- [the compound co-treated with 1-Methyl-3-isobutylxanthine co-treated with INS protein] results in increased expression of PLIN1 mRNA (PMID 27273607)
- [the compound co-treated with 1-Methyl-3-isobutylxanthine co-treated with INS protein] results in increased expression of PPARG mRNA (PMID 27273607)
- the compound affects the reaction [Dietary Fats results in increased expression of INS1 protein] (PMID 27241191)
- [the compound co-treated with Dexamethasone co-treated with 1-Methyl-3-isobutylxanthine co-treated with INS1 protein] affects the expression of PPARG protein (PMID 32220626)
- the compound inhibits the reaction [Glucose results in increased secretion of INS1 protein] (PMID 35457000)
- [Dietary Fats co-treated with the compound] affects the expression of INSR mRNA (PMID 27241191)
- [the compound co-treated with Tretinoin] results in decreased expression of ISLR mRNA (PMID 30951980)
- [the compound co-treated with Tretinoin] results in decreased expression of ISM1 mRNA (PMID 30951980)
- [the compound co-treated with Tretinoin] results in decreased expression of ITGA8 mRNA (PMID 30951980)
- [the compound co-treated with Tretinoin] results in decreased expression of ITGB4 mRNA (PMID 30951980)
- [the compound co-treated with Tretinoin] results in decreased expression of ITPKA mRNA (PMID 30951980)
- [the compound co-treated with Tretinoin] results in decreased expression of JUNB mRNA (PMID 30951980)
- [the compound co-treated with Tretinoin] results in decreased expression of KCNIP3 mRNA (PMID 30951980)
- [the compound co-treated with Tretinoin] results in decreased expression of KCNJ12 mRNA (PMID 30951980)
- [the compound co-treated with Tretinoin] results in decreased expression of KCNK1 mRNA (PMID 30951980)
- [the compound co-treated with Tretinoin] results in decreased expression of KDELR3 mRNA (PMID 30951980)
- [the compound co-treated with LIF protein] results in decreased expression of KMT2D mRNA (PMID 30951980)
- [the compound co-treated with Tretinoin] results in decreased expression of KRT15 mRNA (PMID 30951980)
- [the compound co-treated with Tretinoin] results in decreased expression of KRT7 mRNA (PMID 30951980)
- [the compound co-treated with Tretinoin] results in decreased expression of KRTCAP2 mRNA (PMID 30951980)
- [the compound co-treated with Tretinoin] results in decreased expression of LAMB1 mRNA (PMID 30951980)
- [the compound co-treated with Tretinoin] results in decreased expression of LAMC2 mRNA (PMID 30951980)
- [the compound co-treated with LIF protein] results in decreased expression of LAPTM5 mRNA (PMID 30951980)
- [the compound co-treated with Tretinoin] results in decreased expression of LDLRAD4 mRNA (PMID 30951980)
- the compound affects the reaction [Dietary Fats results in increased expression of LEP protein] (PMID 27241191)
- [the compound co-treated with Tretinoin] results in decreased expression of LHFPL2 mRNA (PMID 30951980)
- [the compound co-treated with LIF protein] affects the expression of PLA2G4B mRNA (PMID 30951980)
- [the compound co-treated with LIF protein] affects the expression of TMEM254 mRNA (PMID 30951980)
- [the compound co-treated with LIF protein] results in decreased expression of COXFA4L2 mRNA (PMID 30951980)
- [the compound co-treated with LIF protein] results in decreased expression of MDN1 mRNA (PMID 30951980)
- [the compound co-treated with LIF protein] results in decreased expression of MICALL2 mRNA (PMID 30951980)
- [the compound co-treated with LIF protein] results in decreased expression of MIR686 mRNA (PMID 30951980)
- [the compound co-treated with LIF protein] results in decreased expression of MIR8114 mRNA (PMID 30951980)
- [the compound co-treated with LIF protein] results in decreased expression of NUPR1 mRNA (PMID 30951980)
- [the compound co-treated with LIF protein] results in decreased expression of PAKAP mRNA (PMID 30951980)
- [the compound co-treated with LIF protein] results in decreased expression of PRPH mRNA (PMID 30951980)
- [the compound co-treated with LIF protein] results in decreased expression of RHOX5 mRNA (PMID 30951980)
- [the compound co-treated with LIF protein] results in decreased expression of SLAMF9 mRNA (PMID 30951980)
- [the compound co-treated with LIF protein] results in decreased expression of SOHLH2 mRNA (PMID 30951980)
- [the compound co-treated with LIF protein] results in decreased expression of UBR4 mRNA (PMID 30951980)
- [the compound co-treated with LIF protein] results in decreased expression of VWF mRNA (PMID 30951980)
- [the compound co-treated with LIF protein] results in decreased expression of ZFP600 mRNA (PMID 30951980)
- [the compound co-treated with LIF protein] results in increased expression of RNASET2B mRNA (PMID 30951980)
- [Dietary Fats co-treated with the compound] affects the expression of LIPE mRNA (PMID 27241191)
- [the compound co-treated with Tretinoin] results in decreased expression of LOX mRNA (PMID 30951980)
- [the compound co-treated with Tretinoin] results in decreased expression of LOXL1 mRNA (PMID 30951980)
- [the compound co-treated with Tretinoin] results in decreased expression of LOXL2 mRNA (PMID 30951980)
- [the compound co-treated with Tretinoin] results in decreased expression of LRRC17 mRNA (PMID 30951980)
- [the compound co-treated with Tretinoin] results in decreased expression of LRRK1 mRNA (PMID 30951980)
- [the compound co-treated with Tretinoin] results in decreased expression of LTBP1 mRNA (PMID 30951980)
- [the compound co-treated with Tretinoin] results in decreased expression of LUZP4 mRNA (PMID 30951980)
- [the compound co-treated with Tretinoin] results in decreased expression of MACC1 mRNA (PMID 30951980)
- [the compound co-treated with Tretinoin] results in decreased expression of MAL2 mRNA (PMID 30951980)
- [the compound co-treated with Tretinoin] results in decreased expression of MATN2 mRNA (PMID 30951980)
- [the compound co-treated with Tretinoin] results in decreased expression of METRN mRNA (PMID 30951980)
- [the compound co-treated with Tretinoin] results in decreased expression of MGP mRNA (PMID 30951980)
- [the compound co-treated with Tretinoin] results in decreased expression of MGST3 mRNA (PMID 30951980)
- [the compound co-treated with Tretinoin] results in decreased expression of MIF mRNA (PMID 30951980)
- [the compound co-treated with Tretinoin] results in increased expression of MIR686 mRNA (PMID 30951980)
- [the compound co-treated with Tretinoin] results in decreased expression of MIR8114 mRNA (PMID 30951980)
- [the compound co-treated with Tretinoin] results in decreased expression of MMP2 mRNA (PMID 30951980)
- the compound results in increased expression of and results in increased secretion of and results in increased activity of MMP9 protein (PMID 28903498)
- [the compound co-treated with Tretinoin] results in decreased expression of MRPS24 mRNA (PMID 30951980)
- [the compound co-treated with Tretinoin] results in decreased expression of MT1 mRNA (PMID 30951980)
- [the compound co-treated with Tretinoin] results in decreased expression of NAIP5 mRNA (PMID 30951980)
- [the compound co-treated with Tretinoin] results in increased expression of NKX1-2 mRNA (PMID 30951980)
- [the compound co-treated with Tretinoin] results in increased expression of NKX6-3 mRNA (PMID 30951980)
- [the compound co-treated with Tretinoin] results in decreased expression of NPR3 mRNA (PMID 30951980)
- [the compound co-treated with Tretinoin] results in decreased expression of NR3C1 mRNA (PMID 30951980)
- [the compound co-treated with Tretinoin] results in decreased expression of NRK mRNA (PMID 30951980)
- [the compound co-treated with Tretinoin] results in decreased expression of NRM mRNA (PMID 30951980)
- [the compound co-treated with Tretinoin] results in decreased expression of NTN3 mRNA (PMID 30951980)
- [the compound co-treated with Tretinoin] results in decreased expression of OAF mRNA (PMID 30951980)
- [the compound co-treated with Tretinoin] results in decreased expression of OAZ1 mRNA (PMID 30951980)
- [the compound co-treated with Tretinoin] results in decreased expression of OCLN mRNA (PMID 30951980)
- [the compound co-treated with Tretinoin] results in decreased expression of OMD mRNA (PMID 30951980)
- [the compound co-treated with Tretinoin] results in decreased expression of OSMR mRNA (PMID 30951980)
- [the compound co-treated with Tretinoin] results in decreased expression of PAKAP mRNA (PMID 30951980)
- [the compound co-treated with Tretinoin] results in decreased expression of PAX8 mRNA (PMID 30951980)
- [the compound co-treated with Tretinoin] results in decreased expression of PCDHA7 mRNA (PMID 30951980)
- [the compound co-treated with Tretinoin] results in decreased expression of PCOLCE mRNA (PMID 30951980)
- [the compound co-treated with Tretinoin] results in decreased expression of PERP mRNA (PMID 30951980)
- [the compound co-treated with Tretinoin] results in decreased expression of PIEZO1 mRNA (PMID 30951980)
- [the compound co-treated with Tretinoin] results in decreased expression of PIEZO2 mRNA (PMID 30951980)
- [the compound co-treated with Tretinoin] results in decreased expression of PLAU mRNA (PMID 30951980)
- [the compound co-treated with Tretinoin] results in decreased expression of POSTN mRNA (PMID 30951980)
- [the compound co-treated with Tretinoin] results in decreased expression of PP2D1 mRNA (PMID 30951980)
- the compound binds to and results in increased activity of PPARG protein (PMID 33049310)
- the compound inhibits the reaction [Rosiglitazone results in increased activity of PPARG protein] (PMID 27273607)
- [Dietary Fats co-treated with the compound] affects the expression of PPARG mRNA (PMID 27241191)
- [the compound co-treated with Tretinoin] results in increased expression of PPP1R2-PS3 mRNA (PMID 30951980)
- [the compound co-treated with Tretinoin] results in increased expression of PREX2 mRNA (PMID 30951980)
- [the compound co-treated with Tretinoin] results in decreased expression of PRND mRNA (PMID 30951980)
- [the compound co-treated with Tretinoin] results in decreased expression of PRR7 mRNA (PMID 30951980)
- [the compound co-treated with Tretinoin] results in decreased expression of PRRX1 mRNA (PMID 30951980)
- [the compound co-treated with Tretinoin] results in increased expression of PRSS12 mRNA (PMID 30951980)
- [the compound co-treated with Tretinoin] results in decreased expression of PRSS36 mRNA (PMID 30951980)
- [the compound co-treated with Tretinoin] results in decreased expression of PTGS2 mRNA (PMID 30951980)
- [the compound co-treated with Tretinoin] results in decreased expression of PTPRV mRNA (PMID 30951980)
- [the compound co-treated with Tretinoin] results in decreased expression of PTRF mRNA (PMID 30951980)
- [the compound co-treated with Tretinoin] affects the expression of PWWP4B mRNA (PMID 30951980)
- [the compound co-treated with Tretinoin] results in decreased expression of RABAC1 mRNA (PMID 30951980)
- [the compound co-treated with Tretinoin] results in decreased expression of RBM38 mRNA (PMID 30951980)
- [the compound co-treated with Tretinoin] results in decreased expression of REX2 mRNA (PMID 30951980)
- [the compound co-treated with Tretinoin] results in decreased expression of ROR1 mRNA (PMID 30951980)
- [the compound co-treated with Tretinoin] results in decreased expression of ROR2 mRNA (PMID 30951980)
- [the compound co-treated with Tretinoin] results in increased expression of RPS15A-PS6 mRNA (PMID 30951980)
- [the compound co-treated with Tretinoin] results in increased expression of RXRG mRNA (PMID 30951980)
- [the compound co-treated with Tretinoin] results in decreased expression of S100A6 mRNA (PMID 30951980)
- [the compound co-treated with Tretinoin] results in decreased expression of SCARF2 mRNA (PMID 30951980)
- [the compound co-treated with Tretinoin] results in decreased expression of SEMA3E mRNA (PMID 30951980)
- [the compound co-treated with Tretinoin] results in decreased expression of SFN mRNA (PMID 30951980)
- [the compound co-treated with Tretinoin] results in decreased expression of SFT2D1 mRNA (PMID 30951980)
- [the compound co-treated with Tretinoin] results in decreased expression of SLC2A8 mRNA (PMID 30951980)
- [the compound co-treated with Tretinoin] results in decreased expression of SLC38A4 mRNA (PMID 30951980)
- [the compound co-treated with Tretinoin] results in decreased expression of SLC40A1 mRNA (PMID 30951980)
- [the compound co-treated with Tretinoin] results in decreased expression of SLCO2A1 mRNA (PMID 30951980)
- [the compound co-treated with Tretinoin] results in decreased expression of SMAD6 mRNA (PMID 30951980)
- [the compound co-treated with Tretinoin] results in decreased expression of SMOC2 mRNA (PMID 30951980)
- [the compound co-treated with Tretinoin] results in decreased expression of SNURF mRNA (PMID 30951980)
- [Dietary Fats co-treated with the compound] affects the expression of SOCS3 mRNA (PMID 27241191)
- [the compound co-treated with Tretinoin] results in decreased expression of SPARC mRNA (PMID 30951980)
- [the compound co-treated with Tretinoin] results in decreased expression of SPHKAP mRNA (PMID 30951980)
- [the compound co-treated with Tretinoin] results in decreased expression of SPINT1 mRNA (PMID 30951980)
- [the compound co-treated with Tretinoin] results in decreased expression of SPNS1 mRNA (PMID 30951980)
- [the compound co-treated with Tretinoin] results in decreased expression of ST14 mRNA (PMID 30951980)
- [the compound co-treated with Tretinoin] results in decreased expression of STRA8 mRNA (PMID 30951980)
- [the compound co-treated with Tretinoin] results in decreased expression of SULF1 mRNA (PMID 30951980)
- [the compound co-treated with Tretinoin] results in decreased expression of SVEP1 mRNA (PMID 30951980)
- [the compound co-treated with Tretinoin] results in decreased expression of TACSTD2 mRNA (PMID 30951980)
- [the compound co-treated with Tretinoin] results in decreased expression of TEDDM1B mRNA (PMID 30951980)
- [the compound co-treated with Tretinoin] results in decreased expression of TEX19.1 mRNA (PMID 30951980)
- [the compound co-treated with Tretinoin] results in decreased expression of TGFB1 mRNA (PMID 30951980)
- [the compound co-treated with Tretinoin] results in decreased expression of TGFB3 mRNA (PMID 30951980)
- [the compound co-treated with Tretinoin] results in decreased expression of TGFBI mRNA (PMID 30951980)
- [the compound co-treated with Tretinoin] results in decreased expression of TGFBR2 mRNA (PMID 30951980)
- [the compound co-treated with Tretinoin] results in decreased expression of THBS1 mRNA (PMID 30951980)
- [the compound co-treated with Tretinoin] results in decreased expression of THBS2 mRNA (PMID 30951980)
- [the compound co-treated with Tretinoin] results in decreased expression of THOC2L mRNA (PMID 30951980)
- [the compound co-treated with Tretinoin] results in decreased expression of TM7SF2 mRNA (PMID 30951980)
- [the compound co-treated with Tretinoin] results in decreased expression of TMBIM4 mRNA (PMID 30951980)
- [the compound co-treated with Tretinoin] results in decreased expression of TMEM119 mRNA (PMID 30951980)
- [the compound co-treated with Tretinoin] results in decreased expression of TMEM147 mRNA (PMID 30951980)
- [the compound co-treated with Tretinoin] results in decreased expression of TMEM179B mRNA (PMID 30951980)
- [the compound co-treated with Tretinoin] results in decreased expression of TMEM254 mRNA (PMID 30951980)
- [the compound co-treated with Tretinoin] results in increased expression of TMEM254 mRNA (PMID 30951980)
- [the compound co-treated with Tretinoin] results in decreased expression of TMEM256 mRNA (PMID 30951980)
- [the compound co-treated with Tretinoin] results in decreased expression of TMEM258 mRNA (PMID 30951980)
- [the compound co-treated with Tretinoin] results in increased expression of TMSB15L mRNA (PMID 30951980)
- [the compound co-treated with Tretinoin] results in decreased expression of TNC mRNA (PMID 30951980)
- [the compound co-treated with Tretinoin] results in decreased expression of TNFRSF1A mRNA (PMID 30951980)
- [the compound co-treated with Tretinoin] results in decreased expression of TPRA1 mRNA (PMID 30951980)
- [the compound co-treated with Tretinoin] results in decreased expression of TRIM29 mRNA (PMID 30951980)
- [the compound co-treated with Tretinoin] results in decreased expression of TRMT61A mRNA (PMID 30951980)
- [the compound co-treated with Tretinoin] results in decreased expression of TSEN15 mRNA (PMID 30951980)
- [the compound co-treated with Tretinoin] results in decreased expression of TUBA3B mRNA (PMID 30951980)
- [the compound co-treated with Tretinoin] results in decreased expression of TYSND1 mRNA (PMID 30951980)
- [the compound co-treated with Tretinoin] results in decreased expression of UBALD2 mRNA (PMID 30951980)
- [the compound co-treated with Tretinoin] results in decreased expression of WBP1 mRNA (PMID 30951980)

Effects on cell and tissue processes:
- the compound affects adenosine metabolic process, in Liver (PMID 31778932)
- [the compound affects adenosine metabolic process] which results in increased abundance of Adenosine, in Liver (PMID 31778932)
- the compound affects amino-acid betaine metabolic process, in Liver (PMID 31778932)
- [the compound affects amino-acid betaine metabolic process] which results in decreased abundance of Betaine, in Liver (PMID 31778932)
- the compound affects amino acid biosynthetic process, in Liver (PMID 31778932)
- [the compound affects amino acid biosynthetic process] which results in decreased abundance of Glutamine, in Liver (PMID 31778932)
- [the compound affects amino acid biosynthetic process] which results in decreased abundance of Histidine, in Liver (PMID 31778932)
- [the compound affects amino acid biosynthetic process] which results in increased abundance of Tyrosine, in Liver (PMID 31778932)
- [the compound affects amino acid biosynthetic process] which results in increased abundance of Valine, in Liver (PMID 31778932)
- the compound results in increased apoptotic process, in Colon (PMID 38908815)
- [Metronidazole co-treated with Ampicillin co-treated with Neomycin] inhibits the reaction [the compound results in increased apoptotic process], in Colon (PMID 38908815)
- the compound affects arachidonic acid metabolic process, in Colon (PMID 38908815)
- [the compound affects arachidonic acid metabolic process] which results in increased abundance of Arachidonic Acid, in Colon (PMID 38908815)
- [Metronidazole co-treated with Ampicillin co-treated with Neomycin] inhibits the reaction [[the compound affects arachidonic acid metabolic process] which results in increased abundance of Arachidonic Acid], in Colon (PMID 38908815)
- the compound affects ATP metabolic process, in Liver (PMID 31778932)
- [the compound affects ATP metabolic process] which results in decreased abundance of Adenosine Triphosphate, in Liver (PMID 31778932)
- the compound affects bile acid metabolic process, in Serum (PMID 39298647)
- [the compound affects bile acid metabolic process] which results in increased abundance of Bile Acids and Salts, in Serum (PMID 39298647)
- the compound results in decreased blastocyst formation, in Oocytes (PMID 33476676)
- [the compound results in decreased embryonic cleavage] which results in decreased blastocyst formation, in Embryo, Mammalian (PMID 37286763)
- the compound results in increased C-5 methylation of cytosine, in Oocytes (PMID 31881267)
- the compound affects calcium ion homeostasis, in Plasma (PMID 35561261)
- [the compound affects calcium ion homeostasis] which results in decreased abundance of Calcium, in Plasma (PMID 35561261)
- the compound results in decreased cell population proliferation, in Colon, Myenteric Plexus, Neurons (PMID 37675141)
- the compound results in decreased cell population proliferation, in Jejunum, Myenteric Plexus, Neurons (PMID 37675141)
- the compound results in decreased cell population proliferation, in Stomach, Myenteric Plexus, Neurons (PMID 37675141)
- the compound results in decreased cell population proliferation, in Colon, Submucous Plexus, Neurons (PMID 37675141)
- the compound results in decreased cell population proliferation, in Jejunum, Submucous Plexus, Neurons (PMID 37675141)
- the compound results in decreased cell population proliferation, in Stomach, Submucous Plexus, Neurons (PMID 37675141)
- the compound results in increased cell population proliferation, in Endometrium (PMID 37234927)
- the compound results in decreased cellular metabolic process, in Embryo, Mammalian, Fibroblasts (PMID 34474090)
- the compound results in decreased cellular metabolic process, in Pancreas, Glucagon-Secreting Cells, Cell Line, Tumor (PMID 36674557)
- the compound results in decreased cellular metabolic process, in Insulin-Secreting Cells, Cell Line, Tumor (PMID 35457000)
- the compound results in decreased cellular metabolic process, in Liver, Mitochondria (PMID 35561261)
- the compound results in decreased cellular respiration, in Mammary Glands, Animal, Epithelial Cells, Organoids (PMID 37657410)
- the compound results in increased cellular response to DNA damage stimulus, in Oocytes (PMID 31881267)
- the compound affects cellular response to xenobiotic stimulus, in Liver (PMID 30145421)
- [the compound affects cellular response to xenobiotic stimulus] which results in decreased abundance of Glucose, in Liver (PMID 30145421)
- [the compound affects cellular response to xenobiotic stimulus] which results in decreased abundance of Glycogen, in Liver (PMID 30145421)
- [the compound affects cellular response to xenobiotic stimulus] which results in increased abundance of Acetates, in Liver (PMID 30145421)

Compound: bisphenol S (MeSH C543008)
